9alpha-copalyl-diphosphate diphosphate-lyase [stemod-13(17)-ene-forming]
KEGG reaction R09116

## Equation
9alpha-Copalyl diphosphate <=> Stemod-13(17)-ene + Diphosphate

## Compounds
- Diphosphate (C00013, H4P2O7)
- 9alpha-Copalyl diphosphate (C11902, C20H36O7P2)
- Stemod-13(17)-ene (C18224, C20H32)

## Substrate-product pairs
- 9alpha-Copalyl diphosphate / Stemod-13(17)-ene (RC02057)

## Pathways
- Diterpenoid biosynthesis (map00904)
- Biosynthesis of secondary metabolites (map01110)

## Enzymes
- stemod-13(17)-ene synthase (EC 4.2.3.34)

## Orthologs
- stemod-13(17)-ene synthase (KSL11, K14045)

## Cross-references
- RHEA: 25559
